1,4-dihydroxy-2-naphthoate biosynthesis in Mycolicibacterium vanbaalenii (strain DSM 7251 / JCM 13017 / BCRC 16820 / KCTC 9966 / NRRL B-24157 / PYR-1) (Mycobacterium vanbaalenii)

Class: Quinol/quinone metabolism

Sub-pathway: 1,4-dihydroxy-2-naphthoate from chorismate
Step 2 of 7: 2-succinyl-5-enolpyruvyl-6-hydroxy-3-cyclohexene-1-carboxylate synthase, gene menD (Mvan_0975), UniProt A1T3R3, EC 2.2.1.9
  isochorismate + 2-oxoglutarate + H(+) = 5-enolpyruvoyl-6-hydroxy-2-succinyl-cyclohex-3-ene-1-carboxylate + CO2 [RHEA:25593]
  Cofactors: Mg(2+), Mn(2+), thiamine diphosphate
  Evidence for the pathway: by sequence model
